Pathway figure: Orai1, STIM1, and their associating partners
Paper: Orai1, STIM1, and their associating partners. Sonal Srikanth, et al. J Physiol. 2012 Sep 1;590(Pt 17):4169-4177. PMC3473276, Figure 1

Caption: Antigen engagement of T cell receptor stimulates phospholipase C (PLC) that hydrolyses PIP2 (phosphatidylinositol 4,5-bisphosphate) into IP3 (inositol 1,4,5 trisphosphate) and diacyl glycerol. Generated IP3 binds to the IP3 receptor (IP3R) on the ER (endoplasmic reticulum) membrane to empty the ER Ca2+ store (Phase I, store depletion). ER Ca2+ depletion is sensed by STIM1, an EF-hand protein localized in the ER membrane, which translocates into the junctions of plasma membrane and ER membrane. STIM1 couples with Orai1 at the junctions by protein interaction and induces opening of CRAC channels (Phase II, store-operated Ca2+ entry). Opening of Orai1 raises the intracellular Ca2+ concentration and enhances mitochondrial Ca2+ uptake. The increased Ca2+ ions trigger a broad range of downstream signalling pathways including the Ca2+–calmodulin/calcineurin-NFAT (nuclear factor of activated T cells) pathway (Phase III, transcriptional events). Ca2+-bound calmodulin (CaM) forms a complex with a protein phosphatase, calcineurin (Cn), and dephosphorylates the heavily phosphorylated, cytoplasmic NFAT leading to its nuclear translocation. Nuclear NFAT forms a multimeric protein complex of itself or with other transcription factors (e.g. AP-1) to induce gene transcription involved in cytokine production, cell proliferation and cell death depending on the amplitude or duration of [Ca2+]i and the associating partners.
